Pathway: protein lipoylation via endogenous pathway
Organism: Frankia casuarinae (strain DSM 45818 / CECT 9043 / HFP020203 / CcI3)

Class: Protein modification

Sub-pathway: protein N(6)-(lipoyl)lysine from octanoyl-[acyl-carrier-protein]
Step 1 of 2: Octanoyltransferase, gene lipB (Francci3_2135), UniProt Q2JB35, EC 2.3.1.181
  octanoyl-[ACP] + L-lysyl-[protein] = N(6)-octanoyl-L-lysyl-[protein] + holo-[ACP] + H(+) [RHEA:17665]
  Location: Cytoplasm
  Function: Catalyzes the transfer of endogenously produced octanoic acid from octanoyl-acyl-carrier-protein onto the lipoyl domains of lipoate-dependent enzymes. Lipoyl-ACP can also act as a substrate although octanoyl-ACP is likely to be the physiological substrate.
  Evidence for the pathway: by sequence model
Step 2 of 2: Lipoyl synthase, gene lipA (Francci3_3138), UniProt Q2J897, EC 2.8.1.8
  [[Fe-S] cluster scaffold protein carrying a second [4Fe-4S](2+) cluster] + N(6)-octanoyl-L-lysyl-[protein] + 2 oxidized [2Fe-2S]-[ferredoxin] + 2 S-adenosyl-L-methionine + 4 H(+) = [[Fe-S] cluster scaffold protein] + N(6)-[(R)-dihydrolipoyl]-L-lysyl-[protein] + 4 Fe(3+) + 2 hydrogen sulfide + 2 5'-deoxyadenosine + 2 L-methionine + 2 reduced [2Fe-2S]-[ferredoxin] [RHEA:16585]
  Cofactors: [4Fe-4S] cluster
  Location: Cytoplasm
  Evidence for the pathway: by sequence model
